EDA2R-NIK-myomixer signaling in myoblast fusion (Mouse)
GO-CAM causal activity model. Organism: Mus musculus.
Curated with GO AI HUB. EDA-A2/EDA2R-NIK signaling activates non-canonical NF-kappaB (p52/RelB), which induces the fusogen Myomixer and drives myogenic progenitor fusion in skeletal muscle myoblasts; from PMID:42982041 and PMID:41927716.

Activities:
1. cytokine activity, enabled by Eda [direct assay: PMID 42982041]
   input: Eda2r [PMID 42982041]
   occurs in: extracellular region [PMID 42982041]
   part of: non-canonical NF-kappaB signal transduction (part of positive regulation of myoblast fusion) [PMID 42982041]
   directly positively regulates (+) step 2 (Eda2r transmembrane signaling receptor activity) [direct assay: PMID 42982041]

2. transmembrane signaling receptor activity, enabled by Eda2r [direct assay: PMID 42982041]
   input: Map3k14 [PMID 42982041]
   occurs in: plasma membrane (part of skeletal muscle myoblast) [GO_REF:0000024]
   part of: non-canonical NF-kappaB signal transduction (part of positive regulation of myoblast fusion) [PMID 42982041]
   directly positively regulates (+) step 3 (Map3k14 protein serine/threonine kinase activity) [direct assay: PMID 42982041]

3. protein serine/threonine kinase activity, enabled by Map3k14 [direct assay: PMID 42982041]
   input: Nfkb2 [PMID 42982041]
   occurs in: cytosol (part of skeletal muscle myoblast) [GO_REF:0000024]
   part of: non-canonical NF-kappaB signal transduction (part of positive regulation of myoblast fusion) [PMID 42982041]
   directly positively regulates (+) step 4 (NF-kappaB complex DNA-binding transcription activator activity, RNA polymerase II-specific) [direct assay: PMID 42982041]

4. DNA-binding transcription activator activity, RNA polymerase II-specific, enabled by NF-kappaB complex (made of Nfkb2, Relb) [direct assay: PMID 41927716]
   input: Mymx [PMID 41927716]
   occurs in: nucleus (part of skeletal muscle myoblast) [PMID 41927716]
   part of: non-canonical NF-kappaB signal transduction (part of positive regulation of myoblast fusion) [PMID 42982041]
   indirectly positively regulates (+) step 5 (Mymx fusogenic activity) [direct assay, mutant phenotype: PMID 41927716, PMID 42982041]

5. fusogenic activity, enabled by Mymx [mutant phenotype: PMID 42982041]
   occurs in: plasma membrane (part of skeletal muscle myoblast) [PMID 28386024]
   part of: myoblast fusion involved in skeletal muscle regeneration (part of skeletal muscle tissue regeneration) [PMID 42982041]

Gene products: Eda, Eda2r, Map3k14, Mymx, Nfkb2, Relb